L-methionine biosynthesis via salvage pathway in Xylella fastidiosa (strain M23)

Class: Amino-acid biosynthesis

Sub-pathway: L-methionine from S-methyl-5-thio-alpha-D-ribose 1-phosphate
Step 1 of 6: Methylthioribose-1-phosphate isomerase, gene mtnA (XfasM23_2043), UniProt B2I9S0, EC 5.3.1.23
  5-(methylsulfanyl)-alpha-D-ribose 1-phosphate = 5-(methylsulfanyl)-D-ribulose 1-phosphate [RHEA:19989]
  Function: Catalyzes the interconversion of methylthioribose-1-phosphate (MTR-1-P) into methylthioribulose-1-phosphate (MTRu-1-P).
  Evidence for the pathway: by sequence model
Step 2 of 6: Methylthioribulose-1-phosphate dehydratase, gene mtnB (XfasM23_1343), UniProt B2I5X2, EC 4.2.1.109
  5-(methylsulfanyl)-D-ribulose 1-phosphate = 5-methylsulfanyl-2,3-dioxopentyl phosphate + H2O [RHEA:15549]
  Cofactors: Zn(2+)
  Function: Catalyzes the dehydration of methylthioribulose-1-phosphate (MTRu-1-P) into 2,3-diketo-5-methylthiopentyl-1-phosphate (DK-MTP-1-P).
  Evidence for the pathway: by sequence model
Step 3 of 6: Enolase-phosphatase E1, gene mtnC (XfasM23_1345), UniProt B2I5X4, EC 3.1.3.77
  5-methylsulfanyl-2,3-dioxopentyl phosphate + H2O = 1,2-dihydroxy-5-(methylsulfanyl)pent-1-en-3-one + phosphate [RHEA:21700]
  Cofactors: Mg(2+)
  Function: Bifunctional enzyme that catalyzes the enolization of 2,3-diketo-5-methylthiopentyl-1-phosphate (DK-MTP-1-P) into the intermediate 2-hydroxy-3-keto-5-methylthiopentenyl-1-phosphate (HK-MTPenyl-1-P), which is then dephosphorylated to form the acireductone 1,2-dihydroxy-3-keto-5-methylthiopentene (DHK-MTPene).
  Evidence for the pathway: by sequence model
Step 4 of 6: Enolase-phosphatase E1, gene mtnC (XfasM23_1345), UniProt B2I5X4, EC 3.1.3.77
  5-methylsulfanyl-2,3-dioxopentyl phosphate + H2O = 1,2-dihydroxy-5-(methylsulfanyl)pent-1-en-3-one + phosphate [RHEA:21700]
  Cofactors: Mg(2+)
  Evidence for the pathway: by sequence model
Step 5 of 6: Acireductone dioxygenase, gene mtnD (XfasM23_1344), UniProt B2I5X3, EC 1.13.11.54, 1.13.11.53
  1,2-dihydroxy-5-(methylsulfanyl)pent-1-en-3-one + O2 = 3-(methylsulfanyl)propanoate + CO + formate + 2 H(+) [RHEA:14161]
  1,2-dihydroxy-5-(methylsulfanyl)pent-1-en-3-one + O2 = 4-methylsulfanyl-2-oxobutanoate + formate + 2 H(+) [RHEA:24504]
  Cofactors: Fe(2+), Ni(2+)
  Evidence for the pathway: by sequence model
